MNXR163559: S-adenosyl-L-methionine:adenine in U6 snRNA methyltransferase

Reaction: Adenine in U6 snRNA (MNXM1088998) + S-adenosyl-L-methionine (MNXM1363767) = N6-Methyladenine in U6 snRNA (MNXM1088999) + S-adenosyl-L-homocysteine (MNXM1102167) + H(+) (MNXM1)
Mass and charge balanced.
Compounds:
- Adenine in U6 snRNA (MNXM1088998; keggC:C21798), C20H30N5O19P3*2, charge 0, SMILES [*][C@@H]1O[C@H](COP(=O)(O)O[C@H]2[C@@H](O)[C@H](N3C=NC4=C(N)N=CN=C43)O[C@@H]2COP(=O)(O)O[C@H]2[C@@H](O)[C@H]([*])O[C@@H]2COP(=O)(O)O)[C@@H](O)[C@H]1O
- S-adenosyl-L-methionine (MNXM1363767; chebi:59789), C15H23N6O5S, charge 1, SMILES C[S+](CC[C@H]([NH3+])C(=O)[O-])C[C@H]1O[C@@H](N2C=NC3=C2N=CN=C3N)[C@H](O)[C@@H]1O
- N6-Methyladenine in U6 snRNA (MNXM1088999; keggC:C21799), C21H32N5O19P3*2, charge 0, SMILES [*][C@@H]1O[C@H](COP(=O)(O)O[C@H]2[C@@H](O)[C@H](N3C=NC4=C(NC)N=CN=C43)O[C@@H]2COP(=O)(O)O[C@H]2[C@@H](O)[C@H]([*])O[C@@H]2COP(=O)(O)O)[C@@H](O)[C@H]1O
- S-adenosyl-L-homocysteine (MNXM1102167; chebi:57856), C14H20N6O5S, charge 0, SMILES NC1=NC=NC2=C1N=CN2[C@@H]1O[C@H](CSCC[C@H]([NH3+])C(=O)[O-])[C@@H](O)[C@H]1O
- H(+) (MNXM1; mnx:PROTON), H, charge 1, SMILES [H+]
EC numbers: 2.1.1.346 (U6 snRNA m(6)A methyltransferase)

The same reaction in each source database:
- KEGG R11953 (S-adenosyl-L-methionine:adenine in U6 snRNA methyltransferase): S-Adenosyl-L-methionine + Adenine in U6 snRNA <=> S-Adenosyl-L-homocysteine + N6-Methyladenine in U6 snRNA
